Pathway: coenzyme A biosynthesis
Organism: Chloroflexus aurantiacus (strain ATCC 29364 / DSM 637 / Y-400-fl)

Class: Cofactor biosynthesis

Sub-pathway: CoA from (R)-pantothenate
Step 4 of 5: Phosphopantetheine adenylyltransferase, gene coaD (Chy400_2589), UniProt B9LJG5, EC 2.7.7.3
  (R)-4'-phosphopantetheine + ATP + H(+) = 3'-dephospho-CoA + diphosphate [RHEA:19801]
  Cofactors: Mg(2+)
  Location: Cytoplasm
  Function: Reversibly transfers an adenylyl group from ATP to 4'-phosphopantetheine, yielding dephospho-CoA (dPCoA) and pyrophosphate.
  Evidence for the pathway: by sequence model
